1H-indole-3-ethanol, 5-hydroxy- (cpd23049) in ModelSEED biochemistry

formula C10H11NO2, charge 0, mass 177.0; SMILES OCCc1c[nH]c2ccc(O)cc12; InChIKey KQROHCSYOGBQGJ-UHFFFAOYSA-N

Synonyms: 5-hydroxy-1H-indole-3-ethanol; 5-hydroxyindole-3-ethanol; 5-hydroxytryptophol; hydroxytryptophol; indole-3-ethanol, 5-hydroxy-

MetaCyc CPD-11671

Formed in:
- NADH + H+ + 5-Hydroxyindoleacetaldehyde <=> NAD + 1H-indole-3-ethanol, 5-hydroxy- (rxn21117, EC 1.1.1.1)
Consumed in:
- 3-phosphoadenylylsulfate + 1H-indole-3-ethanol, 5-hydroxy- <=> Adenosine 3-5-bisphosphate + H+ + 5-hydroxytryptophol sulfate (rxn21118, EC 2.8.2.1)
- UDPglucuronate + 1H-indole-3-ethanol, 5-hydroxy- => UDP + H+ + 5-hydroxytryptophol glucuronide (rxn21120, EC 2.4.1.17)